UBQLN2: innate immunity interactions
Curated in InnateDB. Organism: Homo sapiens.

- HERC3 interacts with UBQLN2 (physical association). two hybrid, PMID 18535780; anti tag coimmunoprecipitation, embryonic kidney cell line, PMID 18535780; affinity chromatography technology, PMID 18535780